OTOF: pathway-derived functional interactions
Reactome functional interaction network. Organism: Homo sapiens.

- OTOF acts on [catalysis, same complex, shared input] BAG6, GET4, SGTA, UBL4A.
- OTOF acts on and is acted on by [catalysis, same complex, shared input] GET3, STX1A, VAMP2.
- OTOF acts on and is acted on by [catalysis, shared input] ALDH3A2, CYB5A, EMD, HMOX1, SEC61B, SEC61G, SERP1, STX5, UBE2J2, VAPA.
- OTOF is functionally linked, without direction, to [same complex, shared input] CAMLG, GET1, SNAP25.
- OTOF is functionally linked, without direction, to [same complex] BSN, CTBP2, DNAJC5, PCLO, RAB3A, SLC17A8, SYN1, SYP.